2-hydroxyglutarate dehydrogenase
KEGG ortholog K00109
Symbol: L2HGDH
EC: 1.1.99.2

Reactions catalysed
  2-Hydroxyglutarate + FAD <=> 2-Oxoglutarate + FADH2 (R03534)

Pathways
  Butanoate metabolism (map00650)
  Metabolic pathways (map01100)

Diseases
  L-2-hydroxyglutaric aciduria (H01280)

Functional classification
  Enzymes > 1. Oxidoreductases > 1.1  Acting on the CH-OH group of donors > 1.1.99  With unknown physiological acceptors > 1.1.99.2  L-2-hydroxyglutarate dehydrogenase

Genes in model organisms
  Homo sapiens (human): L2HGDH
  Mus musculus (house mouse): L2hgdh
  Drosophila melanogaster (fruit fly): L2HGDH
  Caenorhabditis elegans (nematode): Y45G12B.3
  Arabidopsis thaliana (thale cress): AT3G56840
  Rattus norvegicus (rat): L2hgdh
  Danio rerio (zebrafish): l2hgdh
  Oryza sativa japonica (Japanese rice): 4327565

Cross-references
  GO: 0047545

References
  Rzem R et al. The gene mutated in l-2-hydroxyglutaric aciduria encodes l-2-hydroxyglutarate dehydrogenase. Biochimie 88:113-6 (2006) doi:10.1016/j.biochi.2005.06.005
  Hudig M et al. Plants Possess a Cyclic Mitochondrial Metabolic Pathway similar to the Mammalian Metabolic Repair Mechanism Involving Malate Dehydrogenase and l-2-Hydroxyglutarate Dehydrogenase. Plant Cell Physiol 56:1820-30 (2015) doi:10.1093/pcp/pcv108
